Pathway figure: Typing FGFR2 translocation determines the response to targeted therapy of intrahepatic cholangiocarcinomas
Paper: Typing FGFR2 translocation determines the response to targeted therapy of intrahepatic cholangiocarcinomas. Xiaohong Pu, et al. Cell Death Dis. 2021 Mar;12(3):256. PMC7946919, F8
Candidate Homo sapiens genes, from OCR of the figure and alias matching: FGFR2, FRS2, GRB2

Caption: Normal biological processes of FGF signal pathway (a). Sub-classical and classical chimeras lead to formation of a fusion protein consisting of a transcription factor fused to an FGFR kinase domain with consequent FGFR dimerization and activation leading to ligand-independent FGF signaling. Non-classical fusion cannot active downstream signal pathway. SMKIs suppressed the phosphorylation of FRS2, AKT, and MAPK then confer anchorage-independent growth and in vivo tumorigenesis (b). represents Ig-like domain of FGFR2, represents tyrosine kinase domain of FGFR2, represents phosphorylation, and represents stimulating target gene activity.
